AKR1A1, aldo-keto reductase family 1, member A1 (aldehyde reductase) (Macaca mulatta)
============================================================

Lipid-related gene in the LIPID MAPS Proteome Database (LMP013756). Gene ID 693380. UniProt G7MGP9.

Alternate names: aldo-keto reductase family 1, member A1 (aldehyde reductase); alcohol dehydrogenase;
Map Location: chromosome:1
KEGG pathways: Degradation of aromatic compounds; Glucuronate pathway (uronate pathway); Glycerolipid metabolism; Glycolysis / Gluconeogenesis; Metabolic pathways; Pentose and glucuronate interconversions
GO function: L-glucuronate reductase activity (IEA)
GO process: D-glucuronate catabolic process (IEA); L-ascorbic acid biosynthetic process (IEA); aldehyde catabolic process (IEA)
GO component: apical plasma membrane (IEA); cytosol (IEA); extracellular space (IEA); extracellular vesicular exosome (IEA)
Domains: Aldo/keto reductase; Aldo/keto reductase subgroup; Aldo/keto reductase, conserved site; NADP-dependent oxidoreductase domain